Bordbar2011_HumanErythrocyte_MetabolicNetwork (BioModels MODEL1106080000): Pentose Phosphate Pathway
Organism: Homo sapiens
10 reactions and 12 genes.

- D-Glucose 6-phosphate + Nicotinamide adenine dinucleotide phosphate <=> 6-phospho-D-glucono-1,5-lactone + H+ + Nicotinamide adenine dinucleotide phosphate - reduced in the cytoplasm. glucose 6-phosphate dehydrogenase (EC 1.1.1.363, 1.1.1.49), encoded by G6pd.1.
- 6-phospho-D-glucono-1,5-lactone + H2O => 6-Phospho-D-gluconate + H+ in the cytoplasm. 6-phosphogluconolactonase (EC 3.1.1.31), encoded by Pgls.1.
- 6-Phospho-D-gluconate + Nicotinamide adenine dinucleotide phosphate => CO2 + Nicotinamide adenine dinucleotide phosphate - reduced + D-Ribulose 5-phosphate in the cytoplasm. phosphogluconate dehydrogenase (EC 1.1.1.351, 1.1.1.44), encoded by Pgd.1.
- D-Ribulose 5-phosphate <=> D-Xylulose 5-phosphate in the cytoplasm. ribulose 5-phosphate 3-epimerase (EC 5.1.3.1), encoded by Rpe.2 or Rpe.1.
- alpha-D-Ribose 5-phosphate + D-Xylulose 5-phosphate <=> Glyceraldehyde 3-phosphate + Sedoheptulose 7-phosphate in the cytoplasm. transketolase (EC 2.2.1.1), encoded by Tkt.1.
- Glyceraldehyde 3-phosphate + Sedoheptulose 7-phosphate <=> D-Erythrose 4-phosphate + D-Fructose 6-phosphate in the cytoplasm. transaldolase (EC 2.2.1.2), encoded by Taldo1.1.
- D-Erythrose 4-phosphate + D-Xylulose 5-phosphate <=> D-Fructose 6-phosphate + Glyceraldehyde 3-phosphate in the cytoplasm. transketolase (EC 2.2.1.1), encoded by Tkt.1.
- alpha-D-Ribose 5-phosphate <=> D-Ribulose 5-phosphate in the cytoplasm. ribose-5-phosphate isomerase (EC 5.3.1.6), encoded by Rpia.1.
- alpha-D-Ribose 1-phosphate <=> alpha-D-Ribose 5-phosphate in the cytoplasm. phosphopentomutase (EC 5.4.2, 5.4.2.2, 5.4.2.7), encoded by Pgm1.1.
- ATP + alpha-D-Ribose 5-phosphate <=> AMP + H+ + 5-Phospho-alpha-D-ribose 1-diphosphate in the cytoplasm. phosphoribosylpyrophosphate synthetase (EC 2.7.6.1), encoded by Prps1l1.1 or Prps1l1.2 or Prps1.1.

Genes: G6pd.1, Pgd.1, Pgls.1, Pgm1.1, Prps1l1.1, Prps1l1.2, Prps1.1, Rpe.2, Rpe.1, Rpia.1, Taldo1.1, Tkt.1